Histamine N-methyltransferase (gene HNMT, UniProt P50135, HMDBP00427, locus 2q22.1); also called HMT, SubName: Histamine N-methyltransferase, isoform CRA_b

Organism: Homo sapiens
EC: 2.1.1.8
Location: Cytoplasm
General function: Involved in histamine N-methyltransferase activity
Specific function: Inactivates histamine by N-methylation. Plays an important role in degrading histamine and in regulating the airway response to histamine.
Domains: Methyltransf_12 (PF08242)

Pathways:
Histidine metabolism (SMP00044); Histidine metabolism (map00340); Histidinemia (SMP00191)

Associated metabolites:
S-Adenosylmethionine; Histamine; Amodiaquine (PMID 17222819, 6789797, 1203620, 11752352); Chlorhexidine (PMID 3337739); Quinacrine (PMID 12713826, 3933141); 1-Methylhistamine; S-Adenosylhomocysteine

Gene Ontology:
Biological process: response to glucocorticoid stimulus; brain development; response to amine stimulus; respiratory gaseous exchange; response to interleukin-1; response to cocaine; hyperosmotic response; response to tumor cell
Cellular component: nucleus; cytoplasm
Molecular function: histamine N-methyltransferase activity

References:
PMID 14702039, PMID 15815621, PMID 15489334, PMID 7943261, PMID 8145732, PMID 8605025, PMID 11566133, PMID 9547362, PMID 10803682, PMID 11181995